RPL8: innate immunity interactions
Curated in InnateDB. Organism: Homo sapiens.

- EED interacts with RPL8 (physical association). anti bait coimmunoprecipitation, epithelial cell, prostate gland, PMID 24457600; affinity chromatography technology, PMID 24457600